KLHL9: innate immunity interactions
Curated in InnateDB. Organism: Homo sapiens.

- CUL3 physically associates with KLHL9 (physical association). anti tag coimmunoprecipitation, epithelial cell, embryonic kidney cell line, PMID 21145461